Pathway figure: Targeting the Hedgehog signaling pathway in cancer: beyond Smoothened
Paper: Targeting the Hedgehog signaling pathway in cancer: beyond Smoothened. Annelies Gonnissen, et al. Oncotarget. 2015 Jun 10;6(16):13899-13913. PMC4546439, F1
Candidate Homo sapiens genes, from OCR of the figure and alias matching: GLI2, SUFU, GLI3, PTCH1, SMO

Caption: GLI inhibition can occur at different levels in the activation process of GLI transcriptional output: 1a. Increased proteosomal processing of GLI2 into repressor form or GLI1 degradation with HPI-1 or IMQ. 1b. Inhibition of GLI processing into its activator form by HPI-2/3, 1c. Inhibition of ciliogenesis and therefore processing into the activator form with HPI-4, 1d. Inhibition of GLI2 ciliary accumulation and thus activation of of GLI2 by ATO. 2. Inhibition at the level of GLI-DNA binding through GANT58, GANT61 or GlaB, 3. Through epigenetic silencing with JQ1 or I-BET151 and 4. Through indirect inhibition of non-canonical signaling pathways known to activate the GLI transcription factors. Abbreviations: CKI, casein kinase 1; GANT, Gli-ANTagonist; GlaB, Glabrescione; GLI, Glioma-associated oncogene homologue; GLI-A, activator form of GLI; GLI-R, repressor form of GLI; GSK3β, glycogen synthase kinase 3β; HPI, Hedgehog Pathway Inhibitor; IMQ, imiquimod; P, phosphate; PKA, protein kinase A; PTCH1, patched 1; SHH, sonic hedgehog; SMO, smoothened; SUFU, suppressor of fused.
